Organism: Homo sapiens

Regulation collected from pathway and interaction resources:
- ATM (Serine-protein kinase ATM) inhibits [this gene product] [SIGNOR, Sparser; PMID 29759113]
- BMPR2 (Bone morphogenetic protein receptor type-2) acts on [this gene product] [HPRD, PhosphoPoint; PMID 15188402]
- Phosphorylation at Ser412 by ATM [SIGNOR, Sparser; PMID 29759113]
- Binding partners, no direction known: ACTR5 [BioGRID, HINT, IntAct; PMID 18163988, 16230350, 26496610]; INO80 [BioGRID, HINT, SPIKE; PMID 29759113, 16230350, 33961781, 17145710]; INO80B [HINT, SPIKE; PMID 16230350, 18922472, 17145710]; INO80E [HINT, SPIKE; PMID 16230350, 18922472, 21303910, 33961781, 17145710]; RUVBL1 [HINT, SPIKE; PMID 16230350, 33961781, 17145710]; RUVBL2 [HINT, SPIKE; PMID 16230350, 33961781, 35271311, 17145710]; UCHL5 [HINT, IntAct; PMID 18922472, 33961781]

Intercellular roles and location: intracellular

Target: ACTR8
Identifier: Q9H981
Protein name: Actin-related protein 8